Caspases in promoting the pathology associated with AD
Caspases as Therapeutic Targets in Alzheimer’s Disease: Is It Time to “Cut” to the Chase?. Troy T. Rohn, et al. Int J Clin Exp Pathol. 2009;2(2):108-118. PMC2583629, F1

The role of caspases in promoting the pathology associated with AD. This figure summarizes the contribution of caspases to the Aβ cascade hypothesis. Step 1: activation of caspases occurs through stimulation of either the receptor-mediated pathway of apoptosis involving cross-linking of death receptors by Aβ (i.e., Fas), through the mitochondrial-mediated Aβ-induced oxidative stress, or finally by ER stress. Step 2: Following the activation of executioner caspases, particularly caspase-3, c-terminal cleavage of APP may facilitate the production of Aβ. This in turn can create a vicious feed-forward cycle of Aβ production and caspase-3 activation. Bcl-2 is an anti-apoptotic protein expressed in mitochondria, which prevents the release of cytochrome c and other pro-apoptotic factors, thus preventing caspase-9 and caspase-3 activation through an interaction with Apaf-1. Step 3: Conversely, caspase-3 cleavage of tau may promote tau aggregation and PHF formation thereby linking Aβ to NFTs. Step 4: Promotion of pathology by the activation of caspases occurs not only through the production of NFTs, but also by leading to Aβ deposition and plaque formation. Step 5: Ultimately, the activation of caspases and cleavage of critical cellular proteins may disrupt axonal and dendritic transport processes leading to cell death and neurodegeneration. Adapted and reproduced by permission from Dickson [].
